microRNA: hsa-miR-5579-5p
Species: Homo sapiens
Database: miRTarBase
Content: experimentally tested microRNA to target interactions; genes are those of the organism named

Weak evidence from HITS-CLIP, PMID 23313552 (2):
- DHX36 (DEAH-box helicase 36)
- SRXN1 (sulfiredoxin 1)

Weak evidence from HITS-CLIP, PMID 23824327 (5):
DNTTIP2 PRLR KDELR1 SLC35E3 DNAL1

Weak evidence from HITS-CLIP, PMID 27418678 (1):
C12orf60

Weak evidence from HITS-CLIP, PMID 28735896 (1):
OCLN

Weak evidence from PAR-CLIP, PMID 20371350 (5):
CDC27, FEM1C, IGFBP5, LRRC1, ZNF711

Weak evidence from PAR-CLIP, PMID 21572407 (8):
ATP7A, KATNAL1, MIB1, PYURF, RNF6, SYNM, TNFRSF21, ZNF460

Weak evidence from PAR-CLIP, PMID 22012620 (4):
- CNBP (CCHC-type zinc finger nucleic acid binding protein)
- FBXL7 (F-box and leucine rich repeat protein 7)
- PDE10A (phosphodiesterase 10A)
- TBL1XR1 (TBL1X/Y related 1)

Weak evidence from PAR-CLIP, PMID 22100165 (1):
- NYAP2 (neuronal tyrosine-phosphorylated phosphoinositide-3-kinase adaptor 2)

Weak evidence from PAR-CLIP, PMID 22291592 (1):
PIK3C3

Weak evidence from PAR-CLIP, PMID 23446348 (4):
FKBP14, FTH1, NUFIP2, ZNF121

Weak evidence from PAR-CLIP, PMID 23592263 (7):
- CLDND1 (claudin domain containing 1)
- DHX33 (DEAH-box helicase 33)
- HSPA5 (heat shock protein family A (Hsp70) member 5)
- NARS1 (asparaginyl-tRNA synthetase 1)
- NDUFB6 (NADH:ubiquinone oxidoreductase subunit B6)
- TAF13 (TATA-box binding protein associated factor 13)
- XIAP (X-linked inhibitor of apoptosis)

Weak evidence from PAR-CLIP, PMID 26701625 (4):
DAZAP2, GIPC1, RGP1, TMEM138
